Ortholog: Bocaparvovirus minor capsid protein VP1
KEGG ortholog K26511
Symbol: VP1
EC: 3.1.1.4
